L-cysteine biosynthesis III (from L-homocysteine)

Organisms with evidence: Helicobacter pylori 26695, Homo sapiens, Saccharomyces cerevisiae, Rattus norvegicus
Source: MetaCyc

Reaction steps:
1. L-serine + L-homocysteine <=> L-cystathionine + H2O (EC 4.2.1.22; CYSTATHIONINE-BETA-SYNTHASE-RXN)
   enzyme: cystathionine β-synthase [Helicobacter pylori], encoded by cysK (HP_0107)
   enzyme: cystathionine β-synthase [Homo sapiens], encoded by CBS (P35520); cofactors: heme c, pyridoxal 5'-phosphate; activated by S-adenosyl-L-methionine
   enzyme: cystathionine β-synthase [Saccharomyces cerevisiae], encoded by CYS4 (YGR155W); cofactors: pyridoxal 5'-phosphate
   enzyme: cystathionine β-synthase [Rattus norvegicus], encoded by Cbs (P32232); cofactors: pyridoxal 5'-phosphate; activated by hydroxylamine
2. L-cystathionine + H2O => L-cysteine + 2-oxobutanoate + ammonium (EC 4.4.1.1; RXN-15130)
   enzyme: cystathionine γ-lyase [Saccharomyces cerevisiae], encoded by CYS3 (YAL012W); cofactors: pyridoxal 5'-phosphate
   enzyme: cystathionine γ-lyase [Rattus norvegicus], encoded by Cth (P18757)
   enzyme: cystathionine γ-lyase [Homo sapiens], encoded by CTH (P32929); cofactors: pyridoxal 5'-phosphate

Genes (7): cysK, CBS, CYS4, Cbs, CYS3, Cth, CTH

Identifier: HOMOCYSDEGR-PWY
Synonyms: L-homocysteine degradation
Pathway class: L-cysteine Biosynthesis; L-homocysteine Degradation
Part of: superpathway of L-methionine salvage and degradation; superpathway of L-cysteine biosynthesis (mammalian)
Linked pathways: L-serine -> L-serine biosynthesis I
Expected taxonomic range: Metazoa; Archaea; Bacteria
